Reaction: succinyl-CoA + (3S)-citramalate = (3S)-citramalyl-CoA + succinate
Mass and charge balanced.
Compounds:
- succinyl-CoA (MNXM1104774; chebi:57292), C25H35N7O19P3S, charge -5, SMILES CC(C)(COP(=O)([O-])OP(=O)([O-])OC[C@H]1O[C@@H](N2C=NC3=C2N=CN=C3N)[C@H](O)[C@@H]1OP(=O)([O-])[O-])[C@@H](O)C(=O)NCCC(=O)NCCSC(=O)CCC(=O)[O-]
- (3S)-citramalate (MNXM1364398; chebi:30936), C5H6O5, charge -2, SMILES C[C@](O)(CC(=O)[O-])C(=O)[O-]
- (3S)-citramalyl-CoA (MNXM163785; chebi:58668), C26H37N7O20P3S, charge -5, SMILES CC(C)(COP(=O)([O-])OP(=O)([O-])OC[C@H]1O[C@@H](N2C=NC3=C2N=CN=C3N)[C@H](O)[C@@H]1OP(=O)([O-])[O-])[C@@H](O)C(=O)NCCC(=O)NCCSC(=O)C[C@](C)(O)C(=O)[O-]
- succinate (MNXM25; chebi:30031), C4H4O4, charge -2, SMILES O=C([O-])CCC(=O)[O-]

The same reaction in each source database:
- KEGG: Succinyl-CoA + (S)-2-Methylmalate <=> Succinate + (3S)-Citramalyl-CoA
- MetaCyc: succinyl-CoA + (S)-citramalate <=> (3S)-citramalyl-CoA + succinate
- Rhea: (3S)-citramalate + succinyl-CoA = (3S)-citramalyl-CoA + succinate
- ModelSEED: Succinyl-CoA + S-Citramalate = Succinate + L-Citramalyl-CoA

Names: succinyl-CoA:(S)-citramalate CoA-transferase; Succinyl-CoA:citramalate CoA-transferase; R03154; citramalate CoA-transferase; citramalate coenzyme A-transferase; itaconate CoA-transferase; succinate-citramalate CoA-transferase; succinyl coenzyme A-citramalyl coenzyme A transferase; succinyl-CoA:citramalate CoA-transferase; succinyl-CoA--L-malate CoA-transferase
EC numbers: 2.8.3.22 (succinyl-CoA--L-malate CoA-transferase); 2.8.3.7 (Deleted entry)
Source identifiers: KEGG R03154, MetaCyc 2.8.3.7-RXN, Rhea 38287, ModelSEED rxn02258
MetaNetX MNXR195709
